# Disorders of mitochondrial fatty-acid oxidation
KEGG disease H00525
Category: Inherited metabolic disorder

Disorders of mitochondrial fatty-acid oxidation are a group of rare inherited conditions that lead to accumulation of fatty acids and decreases in cell energy metabolism due to enzyme or transporter defects in the fatty acid metabolic pathway. The symptoms and treatment vary between different fatty acid oxidation disorders.

## Genes
(MCAD) ACADM (acyl-CoA dehydrogenase medium chain)
(SCAD) ACADS (acyl-CoA dehydrogenase short chain)
(SBCAD) ACADSB (acyl-CoA dehydrogenase short/branched chain)
(VLCAD) ACADVL (acyl-CoA dehydrogenase very long chain)
(MTP) HADHA (hydroxyacyl-CoA dehydrogenase trifunctional multienzyme complex subunit alpha)
(MTP) HADHB (hydroxyacyl-CoA dehydrogenase trifunctional multienzyme complex subunit beta)
(CPT I) CPT1A (carnitine palmitoyltransferase 1A)
(CPT II) CPT2 (carnitine palmitoyltransferase 2)
(CACT) SLC25A20 (solute carrier family 25 member 20)
(CDSP) SLC22A5 (solute carrier family 22 member 5)
(HAD) HADH (hydroxyacyl-CoA dehydrogenase)
(DECR) NADK2 (NAD kinase 2, mitochondrial)
(ACAD9) ACAD9 (acyl-CoA dehydrogenase family member 9)
(ECHS1) ECHS1 (enoyl-CoA hydratase, short chain 1)

## Pathways
Fatty acid degradation (hsa00071)

## Networks
beta-Oxidation in mitochondria (nt06020)

## Parent group
Secondary hyperammonemia
Mitochondrial disease

## Subgroups
MCAD deficiency
SCAD deficiency
SBCAD deficiency
VLCAD deficiency
MTP deficiency
Carnitine palmitoyltransferase I deficiency
Carnitine palmitoyltransferase II deficiency
Carnitine-acylcarnitine translocase deficiency
Systemic primary carnitine deficiency (CDSP)
HAD deficiency
2,4-Dienoyl-CoA reductase deficiency
ACAD9 deficiency
Short-chain enoyl-CoA hydratase 1 (ECHS1) deficiency

## Classification
Human diseases in ICD-11 classification > 05 Endocrine, nutritional or metabolic diseases > Metabolic disorders > Inborn errors of metabolism > 5C52  Inborn errors of lipid metabolism
Pathway-based classification of diseases > Lipid/glycolipid metabolism > nt06020  beta-Oxidation in mitochondria

## Cross-references
ICD-11: 5C52.01
MeSH: D008052
OMIM: 616277

## References
Kompare M and Rizzo WB. Mitochondrial fatty-acid oxidation disorders. Semin Pediatr Neurol 15:140-9 (2008) doi:10.1016/j.spen.2008.05.008
Wilcken B. Fatty acid oxidation disorders: outcome and long-term prognosis. J Inherit Metab Dis 33:501-6 (2010) doi:10.1007/s10545-009-9001-1
Lund AM et al. Clinical and biochemical monitoring of patients with fatty acid oxidation disorders. J Inherit Metab Dis 33:495-500 (2010) doi:10.1007/s10545-009-9000-2
